A human signalling or metabolic network element (an asterisk marks a variant)

[Definition]
R-cbl(III) -- MMACHC -> Cbl(II)

[Steps]
1. R-cbl(III) (Cyanocobalamin, Methylcobalamin, Cobamide coenzyme) is converted or moved to Cbl(II) (Cob(II)alamin) by MMACHC.

[Metabolites]
Cyanocobalamin (C02823)
Methylcobalamin (C06453)
Cobamide coenzyme (C00194)
Cob(II)alamin (C00541)

[Genes]
MMACHC; metabolism of cobalamin associated C (GeneID 25974)

Name of this network: Intracellular processing of cobalamin (reduction)
KEGG network element N01808, Homo sapiens
Type: Reference

[Network maps]
Cobalamin transport and metabolism (nt06538)

[Pathways]
Cobalamin transport and metabolism (hsa04980)

[Diseases]
Methylmalonic aciduria and homocystinuria (H02221)

[References]
Sloan JL et al. Disorders of Intracellular Cobalamin Metabolism. GeneReviews(1993)
Gherasim C et al. The C-terminal domain of CblD interacts with CblC and influences intracellular cobalamin partitioning. Biochimie 95:1023-32 (2013) doi:10.1016/j.biochi.2013.02.003
Hannibal L and Jacobsen DW. Intracellular processing of vitamin B(12) by MMACHC (CblC). Vitam Horm 119:275-298 (2022) doi:10.1016/bs.vh.2022.02.001
